A compound

[Properties]
  Formula: C20H28O2
  Exact mass: 300.2089
  Mol weight: 300.43

[Classification]
  Lipids > PR  Prenol lipids > PR01 Isoprenoids > PR0109 Retinoids

This compound is 13-cis-Retinoic acid.
KEGG compound C07058

[Comment]
  Same as: D00348

[Cross-references]
  CAS: 4759-48-2
  PubChem: 9270
  LIPIDMAPS: LMPR01090021
